cis-Dihydroquercetin (cpd09087) in ModelSEED biochemistry

formula C15H12O7, charge 0, mass 304.0; SMILES O=C1c2c(O)cc(O)cc2O[C@@H](c2ccc(O)c(O)c2)[C@H]1O; InChIKey CXQWRCVTCMQVQX-GJZGRUSLSA-N

Synonyms: (+)-dihydroquercetin; (+)-epitaxifolin; (+)-taxifolin; cis dihydroquercetin; taxifolin

KEGG C12316; MetaCyc CPD-10291

Formed in:
- O2 + 2-Oxoglutarate + Resivit => H2O + CO2 + Succinate + cis-Dihydroquercetin (rxn05094, EC 1.14.11.19)
Consumed in:
- UDP-glucose + cis-Dihydroquercetin => UDP + 4 H+ + glucosyl 3-quercetin (rxn36717, EC 2.4.1.91)